Organism: Homo sapiens

Ligands in cell-cell communication lists:
1. SEMA3A (Semaphorin-3A): listed by CellChatDB (via LIANA), CellChatDB v2, CellPhoneDB (via LIANA), CellPhoneDB v5, Cellinker (via LIANA), ICELLNET (via LIANA), ICELLNET v2, LIANA consensus, OmniPath ligrecextra; SEMA3 signalling; secreted signaling; Signaling by Semaphorin; ligand-receptor; Semaphorin; PMID 27533782, 22325954, 20026901
2. SEMA4A (Semaphorin-4A): listed by CellChatDB (via LIANA), CellChatDB v2, Cellinker (via LIANA), LIANA consensus; SEMA4 signalling; cell-cell contact; PMID 27533782
3. SEMA3B (Semaphorin-3B): listed by CellChatDB (via LIANA), CellChatDB v2, LIANA consensus; SEMA3 signalling; secreted signaling; PMID 27533782
4. SEMA3C (Semaphorin-3C): listed by CellChatDB (via LIANA), CellChatDB v2, LIANA consensus; SEMA3 signalling; secreted signaling; PMID 27533782
5. SEMA3D (Semaphorin-3D): listed by CellChatDB (via LIANA), CellChatDB v2, LIANA consensus; SEMA3 signalling; secreted signaling; PMID 27533782

Receptor: NRP1+PLXNA3